A drug

## Properties
* Formula: C4H10N2. 6H2O
* Exact mass: 194.1478
* Mol weight: 194.23

## Efficacy
* Anthelmintic

## Targets
* GABA-gated chloride channel

This drug is Piperazine hexahydrate.
KEGG drug D08381
Also called: Diethylenediamine hexahydrate; Vermyl (TN)

## Classification
* Anatomical Therapeutic Chemical (ATC) classification > P ANTIPARASITIC PRODUCTS, INSECTICIDES AND REPELLENTS > P02 ANTHELMINTICS > P02C ANTINEMATODAL AGENTS > P02CB Piperazine and derivatives > P02CB01 Piperazine
* Risk category of Japanese OTC drugs > Second-class OTC drugs > Inorganic and organic chemicals > Piperazine
* Antimicrobials > Antiparasitics > Antinematodal agents > Piperazine and derivatives

## Comment
* Piperazine derivative
* ATC code: P02CB01
* Chemical structure group: DG01023

## Cross-references
* CAS: 142-63-2
* PubChem: 96025067
* LigandBox: D08381
* NIKKAJI: J139.051A
